Caption: Regulation of HIF-α via two pathways under hypoxia (deprived oxygen condition~0–5% O2). Under hypoxia both pathway (I) and pathway (II) are inhibited due to absence of oxygen (the essential substrate of PHD and FIH enzyme). Therefore, HIF-α subunit escapes the hydroxylation by PHD or FIH enzymes, and subsequently translocates to the nucleus and dimerises with HIF-1β subunit to form functional heterodimeric HIF. Activated HIF i then binds to the hypoxia response elements (HREs), leading to a transcriptionally active complex which activates the expression of hundreds of genes including EPO, VEGF and GLUT-1. HIF = hypoxia-inducible factor; HIF-α = hypoxia-inducible factor α-subunit; HIF-β = hypoxia-inducible factor β-subunit; PAS = Per ARNT SIM domain; ODDD = oxygen-dependent degradation domain; CAD = C-terminal transactivation domain; PHD = prolyl hydroxylase; FIH = factor inhibiting HIF; 2OG = 2-oxoglutarate; Fe(II) = iron ferrous; Pro = prolyl; Asn = asparagine; HRE = hypoxia response elements; EPO = erythropoietin; VEGF = vascular endothelial growth factor; GLUT-1 = glucose transporter 1.(Figure source: Tan, S.C., Cardiac Stem Cell Therapy for Infarcted Rat Hearts, in the Department of Physiology, Anatomy and Genetics. 2011, University of Oxford: Oxford. p. 226.) [].
Paper: Preconditioning Strategies to Enhance Neural Stem Cell-Based Therapy for Ischemic Stroke. Farah Amna Othman, et al. Brain Sci. 2020 Nov;10(11):893. PMC7700351, Figure 5
Pathway figure: HIFA via two pathways under hypoxia (deprived oxygen condition~0–5% O2)
